starch biosynthesis

Organism: Arabidopsis thaliana
Source: AraCyc PMN 17

Reactions in order:
1. β-D-fructofuranose 6-phosphate <=> α-D-glucose 6-phosphate (EC 5.3.1.9; PGLUCISOM-RXN)
   enzyme: glucose-6-phosphate isomerase, encoded by AT5G42740
   enzyme: phosphoglucose isomerase, encoded by PGI1 (AT4G24620); evidence: PMID 10806248. Note: An Arabidopsis mutant (pgi1-1) with a missense mutation of the PGI1 gene has a reduced plastidic phosphoglucose isomerase (PGI) activity representing only 6.5% of that of the wild-type [PMID 10806248]. The mutant is deficient in starch synthesis.
2. D-glucopyranose 6-phosphate <=> α-D-glucopyranose 1-phosphate (EC 5.4.2.2; PHOSPHOGLUCMUT-RXN)
   enzyme: phosphoglucomutase, encoded by PGM (AT5G51820)
   enzyme: phosphoglucomutase (alpha-D-glucose-1,6-bisphosphate-dependent), encoded by AT5G17530, AT1G23190, AT1G70820, AT1G70730
3. H+ + α-D-glucopyranose 1-phosphate + ATP => ADP-α-D-glucose + pyrophosphate (EC 2.7.7.27; GLUC1PADENYLTRANS-RXN)
   enzyme: glucose-1-phosphate adenylyltransferase, encoded by AT1G05610, ApL3 (AT4G39210), ApL2 (AT1G27680), ApL4 (AT2G21590)
4. ADP-α-D-glucose + a 1,4-α-D-glucan <=> ADP + a 1,4-α-D-glucan (EC 2.4.1.21; GLYCOGENSYN-RXN)
   enzyme: starch synthase, encoded by AT5G65685
   enzyme: starch synthase, encoded by AT5G24300; evidence: PMID 23393426. Note: SSI (SS1) is a soluble starch synthase involved in the formation of amylopectin. It preferentially acts on glucan chains that have 9-10 glucans [PMID 23393426]. Analyses of the phenotype of ss1 mutants suggest that this enzyme plays an important role in transient starch biosynthesis in the leaves [PMID 16045475].
   enzyme: soluble starch synthase III, encoded by SSIII (AT1G11720); located in chloroplast, chloroplast stroma; evidence: PMID 23393426. Note: SSIII (SS3) is a soluble starch synthase that is required for normal amylopectin formation in conjunction with SSII [PMID 18811962, 21624979, 19666739]. SSIII appears to have a preference for glucan chains that have more than 25 glucosyl units [PMID 23393426].
   enzyme: starch synthase, encoded by SSII (AT3G01180); located in chloroplast stroma, chloroplast; evidence: PMID 23393426. Note: SSII (SS2) is a soluble starch synthase that is required for normal amylopectin formation in conjunction with SSIII [PMID 18811962, 21624979]. SSII appears to have a preference for glucan chains with 13-22 glucosyl units [PMID 23393426].
   enzyme: soluble starch synthase IV, encoded by SSIV (AT4G18240); located in chloroplast, chloroplast stroma; evidence: PMID 23393426. Note: SSIV (SS4) is a soluble starch synthase that is required for normal amylopectin formation [PMID 19666739, 17217470]. SSIV appears to play a role in starch granule initiation [PMID 23393426].
5. a 1,4-α-D-glucan => a (1,6)-α-D-glucosyl-(1,4)-α-glucan (EC 2.4.1.18; RXN-14371)
   enzyme: 1,4-alpha-glucan branching enzyme, encoded by AT5G03650. Note: BE2 (branching enzyme 2)
6. n (1,6)-α-D-glucosyl-(1,4)-α-glucan + n H2O => n malto-oligosaccharide + n (1,6)-α-D-glucosyl-(1,4)-α-glucan (EC 3.2.1.68; RXN-14380)
   enzyme: isoamylase, encoded by ISA2 (AT1G03310); located in chloroplast. Note: ISA2 is plastidial protein that shows sequence similarity with isoamylases, but, is predicted to act as a non-catalytic subunit of a heteromultimeric isoamylase in the model plant Arabidopsis thaliana col [PMID 12509527, 15743447, 23393426]. ISA1 and ISA2 appear to play a role in starch biosynthesis whereas ISA3 seems to participate in starch degradation [PMID 15743447, 16495218]. Given its importance in forming a functional isoamylase complex, isa2 mutants have an altered amylopectin structure and an increased level of an abnormal soluble polysaccharide called phytoglycogen [PMID 15849301, 15743447].
   enzyme: isoamylase, encoded by AT2G39930. Note: ISA1 is an isoamylase in the model plant Arabidopsis thaliana col. ISA1 and ISA2 appear to play a role in starch biosynthesis whereas ISA3 seems to participate in starch degradation [PMID 15743447, 16495218]. isa1 mutants have an altered amylopectin structure and an increased level of an abnormal soluble polysaccharide called phytoglycogen [PMID 15849301, 15743447].
7. n (1,6)-α-D-glucosyl-(1,4)-α-glucan => n amylopectin (RXN-14374)
   no enzyme is linked to this step in the database
8. ADP-α-D-glucose + n 1,4-α-D-glucan => ADP + n α-amylose (EC 2.4.1.242; RXN-14378)
   enzyme: granule-bound starch synthase I, encoded by AT1G32900. Note: GSSBI is a granule-bound starch synthase I involved in amylose biosynthesis [PMID 12777053, 21624979].
   follows step 4
9. n α-amylose => n amylopectin (EC 2.4.1.18; RXN-14372)
   no enzyme is linked to this step in the database
10. n amylopectin + α-amylose => n starch (RXN-14373)
   no enzyme is linked to this step in the database
   follows step 8, 7

Genes (24): AT5G42740, PGI1, PGM, AT5G17530, PGM3, AT1G70820, PGM2, APS2, APL3, APL2, APL4, AT5G65685, SS1, SS3, SS2, SS4, SBE2.2, DBE1, ISA1, GBSS1, APS1, APL1, ADG1, SBE2.1

Identifier: PWY-622
Pathway class: Glycogen and Starch Biosynthesis
Part of: superpathway of sucrose and starch metabolism I (non-photosynthetic tissue)
Linked pathways: starch -> starch degradation II; β-D-fructofuranose 6-phosphate -> Calvin-Benson-Bassham cycle; 3-phospho-D-glycerate -> Calvin-Benson-Bassham cycle
References: PMID 10929100, 18400487, 23393426, 18815382, 11208806, 21185717, 12239416, 12175798, 10229577, 15743447

Summary:
Supporting evidence for this pathway in Arabidopsis thaliana col: This pathway is on the list of Common Viridiplantae Pathways (CVP) generated for the COMET project, which includes pathways that are thought to be present in all or most Viridiplantae species including algae. All UPP pathways are automatically imported into databases regardless of Pathologic predictions. Summary from MetaCyc: General Background Starch and glycogen, megadalton-sized glucose polymers, are the major reservoir of readily available energy and carbon compounds in most living organisms, ranging from archaea, eubacteria and yeasts, up to higher eukaryotes including plants and animals [PMID 20192737, 21185717]. Only parasites seem to lack enzymes for the metabolism of these compounds [PMID 12175798]. The structure of starch in higher plants differs from that of its counterpart a glycogen in animals and bacteria. Starch is a complex α-glucan that can be very difficult to adequately describe. Starch contains at least two different major sub-classes of α-glucans: amylose and amylopectin. Amylose contains up to several thousand α-glucosyl units linked almost exclusively in α(1->4) linkage with very few branches of α(1->6) linkage. Amylopectin, on the other hand is a much more branched molecule with many α(1->6) linkages and contains up to several million glucosyl residues. At least twelve different types of starch with different branching patterns and chain lengths have been reported. To further complicate the situation, starch can appears in different crystalline and soluble forms which are difficult to define and depict using standard chemical structures. It has been reported that cyanobacteria synthesize glycogen while red algae produce floridean-starch with structure that is intermediate between starch and glycogen, and that green algae accumulate amylopectin-like polysaccharides. However, some cyanobacteria (classified into group 5 by Honda et al [PMID 10229577] have distinct α-polyglucans (which were designated as semi-amylopectin), making them a transition point between glycogen and starch biosynthesis [PMID 15695453]. About This Pathway Starch is synthesized in plastids, including chloroplasts in photosynthetic tissues and amyloplasts in non-photosynthetic tissues such as seeds, roots, and tubers. Starch synthesized in chloroplasts of photosynthetic tissues is degraded to maltose and glucose during the dark period (see starch degradation II). These sugars are exported to the cytosol and used in sucrose synthesis. Sucrose can be readily transported to non-photosynthetic tissues to support plant growth or for starch synthesis in amyloplasts. The starch biosynthesis pathway depicted here includes both chloroplast and amyloplast pathways. The starting point for the chloroplast pathway is fructose-6-phosphate, a product of photosynthetic carbon fixation. The starting point for amyloplast pathway is glucose-1-phosphate, a product of sucrose degradation. Studies from potato, pea, and maize indicate that glucose-6-phosphate, in addition to glucose-1-phosphate, can be imported into the amyloplast and can serve as the starting point for starch biosynthesis [PMID 10929100]. The role of plastidial α-phosphorylase enzymes (2.4.1.1) in starch biosynthesis remain controversial and may differ between species [PMID 23393426]. For example, mutations in the AT3G29320 gene of Arabidopsis have no effect on starch biosynthesis [PMID 15173560]. Following the initial production of ADP-α-D-glucose, starch biosynthesis appears to involve reactions catalyzed by at least three classes of enzymes, i.e. starch synthases, starch branching enzymes and starch debranching enzymes. However, the exact steps involved and the order in which they are required for the formation of different types of starch may differ between species and even between different types of cells within the same species [PMID 15743447]. There is also evidence that Chlamydomonas reinhardtii might involve an additional enzyme in starch biosynthesis, namely, a disproportionating enzyme, GIO2-442. However the corresponding enzyme, DPE1 in Arabidopsis has been shown to play a part in starch degradation instead [PMID 23393426]. Developing a better understanding of starch biosynthesis and its regulation is an active area of research.
